BioModels BIOMD0000000893: GonzalezMiranda2013 - The effect of circadian oscillations on biochemical cell signaling by NF-κB

Publication: PMID 23820037
Annotated as: NCIT:C16348, EFO:0004354, NCIT:C17132

This is a mathematical model for NF-κB oscillations, described by a set of ordinary nonlinear differential equations, when perturbed by a circadian oscillation.

Compartments: compartment (size 1) CL:0000000

Species
- x: initial 0; NCIT:C17380
- y: initial 0; NCIT:C104199
- z: initial 0; NCIT:C104199

Reactions
1. x_Formation: (nothing) => x
   modifier: z
   rate = compartment * Function_for_x_Formation(A, x, epsilon, z)
2. x_Consumption: x => (nothing)
   modifier: z (raises the rate)
   rate = compartment * Function_for_x_Consumption(B, z, x, delta)
3. y_Formation (transcription): (nothing) => y
   modifier: x (raises the rate)
   rate = compartment * Function_for_y_Formation(x)
4. y_Consumption: y => (nothing)
   rate = compartment * k1 * y
   with k1 = 1
5. z_Formation (translation): (nothing) => z
   modifier: y (raises the rate)
   rate = compartment * Function_for_z_Formation(y)
6. z_Consumption: z => (nothing)
   modifier: x
   rate = compartment * Function_for_z_Consumption(C, z, x, epsilon)

Functions
- Function_for_x_Formation(A, x, epsilon, z) = A * (1 - x) / (epsilon + z)
- Function_for_y_Formation(x) = x * x
- Function_for_z_Consumption(C, z, x, epsilon) = C * z * (1 - x) / (epsilon + z)
- Function_for_x_Consumption(B, z, x, delta) = B * z * x / (delta + x)
- Function_for_z_Formation(y) = y

Parameters
A = 0.007; B = 954.5; C = 0.035; epsilon = 2e-05; delta = 0.029